Nlrp9c (MGI:MGI:3028627)
Organism: Mus musculus
Type: Gene Ontology causal activity model

Annotated activities:
- Nlrp9c acts causally upstream of or within blastocyst development [PMID 32413845]
- Nlrp9c has no recorded molecular function [GO_REF:0000015]